GPANK1: innate immunity interactions
Curated in InnateDB. Organism: Homo sapiens.

- APP physically associates with GPANK1 (physical association). protein array, PMID 21832049